Reaction: diphosphate + (+)-(R)-germacrene A = (2E,6E)-farnesyl diphosphate
Mass and charge balanced.
Compounds:
- diphosphate (MNXM11; chebi:33019), HO7P2, charge -3, SMILES [H]OP(=O)([O-])OP(=O)([O-])[O-]
- (+)-(R)-germacrene A (MNXM1363795; chebi:41595), C15H24, charge 0, SMILES C=C(C)[C@H]1C/C=C(\C)CC/C=C(\C)CC1
- (2E,6E)-farnesyl diphosphate (MNXM1363833; chebi:175763), C15H25O7P2, charge -3, SMILES CC(C)=CCC/C(C)=C/CC/C(C)=C/COP(=O)([O-])OP(=O)([O-])[O-]

The same reaction in each source database:
- KEGG: trans,trans-Farnesyl diphosphate <=> (+)-Germacrene A + Diphosphate
- MetaCyc: (2E,6E)-farnesyl diphosphate => (+)-germacrene A + diphosphate
- Rhea: (2E,6E)-farnesyl diphosphate = (+)-(R)-germacrene A + diphosphate
- Rhea: (2E,6E)-farnesyl diphosphate = germacrene A + diphosphate
- ModelSEED: Farnesyldiphosphate = PPi + H+ + (+)-Germacrene A

Names: 2-trans,6-trans-farnesyl-diphosphate diphosphate-lyase (germacrene-A-forming); (+)-(10R)-germacrene A synthase; (+)-germacrene A synthase; (2E,6E)-farnesyl diphosphate diphosphate-lyase [(+)-(R)-germacrene-A-forming]; (germacrene-A-forming); 2-trans,6-trans-farnesyl-diphosphate diphosphate-lyase; GAS; R07649; germacrene A synthase; germacrene-A synthase
EC numbers: 4.2.3.23 (germacrene-A synthase)
Source identifiers: KEGG R07649, MetaCyc RXN-11527, Rhea 12516, Rhea 25452, ModelSEED rxn07464
MetaNetX MNXR111248
